Pdgfc (MGI:MGI:1859631)
Organism: Mus musculus
Type: Gene Ontology causal activity model

Annotated activities:
- Pdgfc acts causally upstream of or within positive regulation of cell population proliferation [direct assay: PMID 10806482, PMID 15234987]
- Pdgfc acts causally upstream of or within activation of transmembrane receptor protein tyrosine kinase activity [direct assay: PMID 10806482]
- Pdgfc acts causally upstream of or within bone development [genetic interaction: PMID 23938297]
- Pdgfc acts causally upstream of or within animal organ morphogenesis [genetic interaction: PMID 15361870]
- Pdgfc acts causally upstream of or within platelet-derived growth factor receptor signaling pathway [direct assay: PMID 15372073]
- Pdgfc acts causally upstream of or within cellular response to amino acid stimulus (occurs in liver) [direct assay: PMID 20548288]
- Pdgfc acts causally upstream of or within regulation of peptidyl-tyrosine phosphorylation [direct assay: PMID 11940581]
- Pdgfc acts causally upstream of or within digestive tract development [genetic interaction: PMID 23938297]
- Pdgfc has platelet-derived growth factor receptor binding [direct assay: PMID 10806482]
Other statements:
- Pdgfc (located in extracellular region) [direct assay: PMID 10806482]